# Tioconazole
KEGG compound C08082

Properties
  Formula: C16H13Cl3N2OS
  Exact mass: 385.9814
  Mol weight: 387.71

Comment
  Same as: D00890

Cross-references
  CAS: 65899-73-2
  PubChem: 10282
  ChEBI: 77898 9604
  NIKKAJI: J3.525D
